EC 3.1.4.1: phosphodiesterase I (BRENDA) (part 1 of 11)
Reaction: [nucleotide]n + H2O = [nucleotide]m + Nucleotide
Class: phosphodiesterase I
KEGG pathways: Biosynthesis of secondary metabolites; Nicotinate and nicotinamide metabolism; Purine metabolism; Pyrimidine metabolism; Starch and sucrose metabolism
MetaCyc pathways: NAD salvage (plants); NAD salvage pathway I (PNC VI cycle); NAD salvage pathway II (PNC IV cycle); NAD salvage pathway III (to nicotinamide riboside); tunicamycin biosynthesis

Protein:
- Rattus norvegicus, Bos taurus, Homo sapiens, Mus musculus, Physarum polycephalum, Aspergillus awamori, Aspergillus batatae, Aspergillus carbonarius, Aspergillus fuscus, Aspergillus inuii, Aspergillus niger, Aspergillus phoenicis, Aspergillus usamii, Sus scrofa, Flammulina velutipes, Crotalus atrox, synthetic construct, Catharanthus roseus, Escherichia coli, Xanthomonas axonopodis, Bacillus subtilis, Bacillus subtilis BG581, Bothrops atrox, Gallus gallus [Futai 1967, Kanno 1989, Fukazawa 1988, Ito 1987, Robinson 1986, Fujimoto 1977, Razzell 1961a, Razzell 1961b, Hawley 1983, Hawley 1984, Stefanovic 1995, Luthje 1985, Culp 1985, Kelly 1977, Razzell 1963, Yano 1985, Kurosawa 1984, Cameselle 1984, Picher 2000, Rosemeyer 2002, Takebayashi 2004, Henz 2007, Aoyagi 2006, Jackson 2007, Asensio 2007]
- further papers [Miller 2007, Lassila 2008, Keene 2008, Goldfine 2008, Deikus 2008, Santoro 2009, Takahama 2008, Yang 2009, Patel 2009, Laddha 2009, Li 2010, Shimizu 2009, Khan 2009, Cygnar 2009, Interthal 2011, Perego 2011, Lebedeva 2011, Fehr 2010, Lee 2010, Conda-Sheridan 2013, Lebedeva 2012, Lebedeva 2013, Murai 2012, Nguyen 2012, Lv 2014]
- further papers [Nadel 2014, Bautista Nino 2015]
- 8- to 10-week-old C57/BL6 mice; Mus musculus [Ortiz-Capisano 2009]
- BALB/c; Mus musculus BALB/c [Rebbe 1991]
- DBA/2: liver, spleen, thymus; Mus musculus [Fukazawa 1985]
- FS-44, 5'-PDase hyperproductive mutant: bifunctional enzyme: cyclic-ribonucleotide phosphomutase-5'-phosphodiesterase; Aspergillus niger [Chohnan 1994]
- PC-1; Mus musculus, Homo sapiens [Belli 1993, Belli 1994]
- PC-1, nucleotide pyrophosphatase/phosphodiesterase I; Rattus norvegicus [Lopez-Gomez 1998, Uriarte 1995]
- PC-1; BALB/c; Mus musculus [Rebbe 1991]
- R26; Lactobacillus acidophilus, Lactobacillus acidophilus R26 [Sabatini 1969]
- Rhizobium leguminosarum bv. viciae strain 3841; Rhizobium leguminosarum [Jonas 2008]
- Sprague-Dawley rats; Rattus norvegicus [Laddha 2009]
- barley; Hordeum vulgare [Wang 1993, Wilson 1975, Deoda 2003]
- bifunctional phosphodiesterase/monoesterase; Hordeum vulgare [Dhule 2006]
- bifunctional phosphodiesterase/phosphomonoesterase; Acetivibrio thermocellus [Keppetipola 2007]
- calf; Bos taurus [Maruyama 1993a, Kelly 1975]
- carrot; Daucus carota [Harvey 1970, Wilson 1975]
- commercial product; Crotalus adamanteus [Akamatsu 2007]
- ecto-nucleotide diphosphatase/phosphodiesterase; Rattus norvegicus [Fuerstenau 2006]
- endonuclease tRNase Z also has phosphodiesterase activity; Arabidopsis thaliana [Spaeth 2007]
- extremely halophilic bacterium, mixture of 3'- and 5'-exonuclease; Halobacterium salinarum [Fitt 1979]
- fetal, origin of the fetal serum PDEase might be a soluble form of human PC-1, a plasma cell membrane glycoprotein, with a molecular weight of 130000 Da, which possesses alkaline phosphodiesterase I and nucleotide pyrophosphatase activity; Homo sapiens [Sakura 1998]
- gene glaikit or gkt; Drosophila melanogaster [Guo 2014]
- isoform ecto-nucleotide pyrophosphatase/phosphodiesterase; Rattus norvegicus [Ruecker 2007]
- isozymes NPP1, Npp2, NPP3; Mammalia [Bollen 2000]
- isozymes PDE1C and PDE1A; Rattus norvegicus [Cai 2011]
- male; Rattus norvegicus, Rattus norvegicus Sprague-Dawley [Giachini 2011]
- native and immobilized on Eupergit C enzyme; Penicillium sp. [Keller 1987]
- nutritional regulation of enzyme activity; Nostoc oryzae [Singh 2006]
- oat; Avena sativa [Udvardy 1970, Wilson 1975]
- patients with neurofibromatosis: over-expression of alkaline phosphodiesterase I; Homo sapiens [Maruyama 1993b]
- patients with uterine cervix neoplasia; Homo sapiens [Acosta Maldonado 2008]
- strain ATCC 6633, vegetative and sporulating forms; Bacillus subtilis [Felicioli 1972]
- tobacco; Nicotiana tabacum [Wilson 1975]
- two isozymes; Rattus norvegicus [Garcia-Nieto 2001]
- type IV enzyme; Crotalus atrox [Bowman 2001]
- var. saccharifera, sugar beet; Beta vulgaris [Lerch 1972, Wilson 1975]
- yellow lupin; Lupinus luteus [Jakubowski 1983]
- C8CT07; Leishmania donovani [Banerjee 2010]
- E2REL5; Canis lupus familiaris [Comeaux 2014]
- Enpp1 (P06802); Mus musculus [Hatch 2009]
- Enpp1 (Q924C3); Rattus norvegicus, Rattus norvegicus Wistar [Aerts 2011]
- F1NSQ5; Gallus gallus [Comeaux 2014]
- MJ0936 (Q58346); Methanocaldococcus jannaschii [Chen 2004]
- Os03g0214000 (Q10Q09), Os08g0531000 (Q6ZI95) (Os03g0214000 (Q10Q09): isozyme NPP3; cv. Nipponbare, isozyme NPP3; Os08g0531000 (Q6ZI95): isozyme NPP1; cv. Nipponbare, isozyme NPP1); Oryza sativa [Kaneko 2011]
- Q9NKW8; Homo sapiens [Zakharenko 2015]
- Smpdl3a (P70158) (gene SMPDL3A); Mus musculus, Mus musculus C57 black [Traini 2014]
- SMPDL3A (Q92484) (gene SMPDL3A); Homo sapiens [Traini 2014]
- TDP1 (P38319); Saccharomyces cerevisiae, Saccharomyces cerevisiae ATCC 204508 [Comeaux 2014, Comeaux 2015, Rechkunova 2015]
- Tdp1 (Q4G056); Rattus norvegicus [Comeaux 2014]
- Tdp1 (Q8BJ37); Mus musculus [Comeaux 2014]
- TDP1 (Q8H1D9) (gene At5g15170 or AtTDP); Arabidopsis thaliana [Lee 2010]
- TDP1 (Q9NUW8); Homo sapiens [Comeaux 2014, Khomenko 2016, Li-Zhulanov 2018, Borda 2015, Cuya 2016, Nale 2016]
- Tdp1 (Q9VQM4); Drosophila melanogaster [Comeaux 2014]
- yaeI (P37049), ulaG (P39300), yfcE (P67095); Escherichia coli [Kuznetsova 2005]

References:
[Futai 1967] Futai, M.; Mizuno, D. A new phosphodiesterase forming nucleoside 5'-monophosphate from rat liver. Its partial purification and substrate specificity for nicotinamide adenine dinucleotide and oligonucleotides (1967), J. Biol. Chem., 242, 5301-5307.
[Sakura 1998] Sakura, H.; Nagashima, S.; Nakashima, A.; Maeda, M. Characterization of fetal serum 5'-nucleotide phosphodiesterase: A novel function as a platelet aggregation inhibitor in fetal circulation (1998), Thromb. Res., 91, 83-89.
[Kanno 1989] Kanno, C.; Ohmura, Y.; Yanagisawa, H. Comparative study of the enzymatic properties of phosphodiesterases I from the plasma membrane of lactating bovine mammary gland and bovine milk fat globule membrane (1989), Agric. Biol. Chem., 53, 607-613.
[Fukazawa 1988] Fukazawa, H.; Nishimura, T.; Tanaka, N.; Suzuki, H. 5'-Nucleotide phosphodiesterase and alkaline phosphatase in tumor cells: evidence for existence of novel species in the cytosol (1988), Biochim. Biophys. Acta, 966, 99-106.
[Fukazawa 1985] Fukazawa, H.; Suzuki, H.; Tanaka, N. A novel tumor-associated molecular species of 5'-nucleotide phosphodiesterase (1985), Biochem. Biophys. Res. Commun., 130, 1072-1077.
[Ito 1987] Ito, K.; Yamamoto, T.; Minamiura, N. Phosphodiesterase I in human urine: purification and characterization of the enzyme (1987), J. Biochem., 102, 359-367.
[Keller 1987] Keller, R.; Schlingmann, M.; Woernle, R. Production of 5'-ribonucleotides using immobilized 5'-phosphodiesterase (1987), Methods Enzymol., 136, 517-522.
[Robinson 1986] Robinson, A.K.; Barnes, L.D. Three diadenosine 5',5'''-P1,P4-tetraphosphate hydrolytic enzymes from Physarum polycephalum with differential effects by calcium: a specific dinucleoside polyphosphate pyrophosphohydrolase, a nucleotide pyrophosphatase, and a phosphodiesterase (1986), Arch. Biochem. Biophys., 248, 502-515.
[Jakubowski 1983] Jakubowski, H.; Guranowski, A. Enzymes hydrolyzing ApppA and/or AppppA in higher plants. Purification and some properties of diadenosine triphosphatase, diadenosine tetraphosphatase, and phosphodiesterase from yellow lupin (Lupinus luteus) seeds (1983), J. Biol. Chem., 258, 9982-9989.
[Fitt 1979] Fitt, P.S.; Baddoo, P. Separation and purification of the alkaline phosphatase and a phosphodiesterase from Halobacterium cutirubrum (1979), Biochem. J., 181, 347-353.
[Fujimoto 1977] Fujimoto, M.; Fujiyama, K.; Midorikawa, Y.; Fujishima, T.; Kuninaka, A.; Yoshino, H. Properties of 5'-phosphodiesterase from Aspergillus niger (1977), Agric. Biol. Chem., 41, 737-744.
[Felicioli 1972] Felicioli, R.A.; Ipata, P.L.; Senesi, S.; Falcone, G. Characterization of the specificity of intracellular phosphodiesterases in Bacillus subtilis (1972), Biochim. Biophys. Acta, 276, 584-587.
[Lerch 1972] Lerch, B.; Wolf, G. Isolation of phosphodiesterase from sugar beet leaves (1972), Biochim. Biophys. Acta, 258, 206-218.
[Harvey 1970] Harvey, C.L.; Olson, K.C.; Wright, R. Further purification and properties of phosphodiesterase from the carrot (1970), Biochemistry, 9, 921-925.
[Razzell 1961a] Razzell, W.E. Tissue and intracellular distribution of two phophodiesterases (1961), J. Biol. Chem., 236, 3028-3030.
[Razzell 1961b] Razzell, W.E. Partial purification and properties of phosphodiesterase I from hog kidney (1961), J. Biol. Chem., 236, 3031-3036.
[Hawley 1983] Hawley, D.M.; Crisp, M.; Hodes, M.E. The synthesis of 4-methylumbelliferyl phenylphosphonate and its use in an improved method for the zymogram analysis of phosphodiesterase I (1983), Anal. Biochem., 129, 522-528.
[Hawley 1984] Hawley, D.M.; Schulz, A.R.; Hodes, M.E. A comparative kinetic analysis of six substrates widely used for the detection and quantitation of phosphodiesterase I (1984), Enzyme, 32, 105-109.
[Wang 1993] Wang, A.Y.; Juang, R.H.; Chang, C.T.; Sung, H.Y. Purification and characterization of 5'-phosphodiesterase from barley rootlets (1993), Biochem. Mol. Biol. Int., 29, 1095-1102.
[Maruyama 1993a] Maruyama, E.; Iwamatsu, A.; Takashima, S. Purification and amino acid microsequencing of alkaline phosphodiesterase I from calf kidney (1993), Biochem. Mol. Biol. Int., 29, 579-586.
[Maruyama 1993b] Maruyama, E.; Takashima, S. Characterization of over-expressed alkaline phosphodiesterase I in tumor-derived fibroblasts from patients with neurofibromatosis (1993), Cell Biochem. Funct., 11, 271-277.
[Chohnan 1994] Chohnan, S.; Nagata, T.; Midorikawa, Y. Purification and characterization of a novel bifunctional enzyme, cyclic-ribonucleotide phosphomutase-5'-phosphodiesterase, from Aspergillus niger (1994), Biosci. Biotechnol. Biochem., 58, 250-255.
[Belli 1993] Belli, S.I.; van Driel, I.R.; Goding, J.W. Identification and characterization of a soluble form of the plasma cell membrane glycoprotein PC-1 (5'-nucleotide phosphodiesterase) (1993), Eur. J. Biochem., 217, 421-428.
[Belli 1994] Belli, S.I.; Goding, J.W. Biochemical characterization of human PC-1, an enzyme possessing alkaline phosphodiesterase I and nucleotide pyrophosphatase activities (1994), Eur. J. Biochem., 226, 433-443.
[Lopez-Gomez 1998] Lopez-Gomez, J.; Costas, M.J.; Meireles Ribeiro, J.; Fernandez, A.; Romero, A.; Avalos, M.; Cameselle, J.C. Glycine-enhanced inhibition of rat liver nucleotide pyrophosphatase/phosphodiesterase-I by EDTA: a full account of the reported inhibition by commercial preparations of acidic fibroblast growth factor (FGF-1) (1998), FEBS Lett., 421, 77-79.
[Uriarte 1995] Uriarte, M.; Stalmans, W.; Hickman, S.; Bollen, M. Regulation of purified hepatic PC-1 (phosphodiesterase-I/nucleotide pyrophosphatase) by threonine auto(de)phosphorylation and by binding of acidic fibroblast growth factor (1995), Biochem. J., 306, 271-277.
[Stefanovic 1995] Stefanovic, V.; Vlahovic, P.; Ardaillou, R. Characterization and control of expression of cell surface alkaline phosphodiesterase I activity in rat mesangial glomerular cells (1995), Renal Physiol. Biochem., 18, 12-20.
[Rebbe 1991] Rebbe, N.F.; Tong, B.D.; Finley, E.M.; Hickman, S. Identification of nucleotide pyrophosphatase/alkaline phosphodiesterase I activity associated with the mouse plasma cell differentiation antigen PC-1 (1991), Proc. Natl. Acad. Sci. USA, 88, 5192-5196.
[Luthje 1985] Luthje, J.; Ogilvie, A. Catabolism of Ap3A and Ap4A in human plasma. Purification and characterization of a glycoprotein complex with 5'-nucleotide phosphodiesterase activity (1985), Eur. J. Biochem., 149, 119-127.
[Culp 1985] Culp, J.S.; Blytt, H.J.; Hermodson, M.; Butler, L.G. Amino acid sequence of the active site peptide of bovine intestinal 5'-nucleotide phosphodiesterase and identification of the active site residue as threonine (1985), J. Biol. Chem., 260, 8320-8324.
[Kelly 1975] Kelly, S.J.; Dardinger, D.E.; Butler, L.G. Hydrolysis of phosphonate esters catalyzed by 5'nucleotide phosphodiesterase (1975), Biochemistry, 14, 4983-4988.
[Kelly 1977] Kelly, S.J.; Butler, L.G. Enzymic hydrolysis of phosphonate esters. Reaction mechanism of intestinal 5'-nucleotide phosphodiesterase (1977), Biochemistry, 16, 1102-1104.
[Udvardy 1970] Udvardy, J.; Marre, E.; Farkas, G.L. Purification and properties of a phosphodiesterase from Avena leaf tissues (1970), Biochim. Biophys. Acta, 206, 392-403.
[Sabatini 1969] Sabatini, Z.J.; Hotchkiss, R.D. Preparation of an exonuclease from Lactobacillus which releases 5'-mononucleotides from polynucleotides (1969), Biochemistry, 8, 4831-4837.
[Razzell 1963] Razzell, W.E. Phosphodiesterases (1963), Methods Enzymol., 6, 236-258.
[Yano 1985] Yano, T.; Funakoshi, I.; Yamashina, I. Purification and properties of nucleotide pyrophosphatase from human placenta (1985), J. Biochem., 98, 1097-1107.
[Wilson 1975] Wilson, C.M. Plant nucleases (1975), Annu. Rev. Plant Physiol., 26, 187-208.
[Kurosawa 1984] Kurosawa, S.i.; Hayashi, M.; Ishizawa, H. Purification and properties of alkaline phosphodiesterase from the fruit body of Flammulina velutipes (1984), Agric. Biol. Chem., 48, 299-305.
[Cameselle 1984] Cameselle, J.C.; Costas, M.J.; Sillero, M.A.G.; Sillero, A. Two low Km hydrolytic activities on dinucleoside 5',5'''-P1,P4-tetraphosphates in rat liver. Characterization as the specific dinucleoside tetraphosphatase and a phosphodiesterase-I-like enzyme (1984), J. Biol. Chem., 259, 2879-2885.
[Picher 2000] Picher, M.; Boucher, R.C. Biochemical evidence for an ecto alkaline phosphodiesterase I in human airways (2000), Am. J. Respir. Cell Mol. Biol., 23, 255-261.
[Rosemeyer 2002] Rosemeyer, H.; Ramzaeva, N.; Becker, E.M.; Feiling, E.; Seela, F. Oligonucleotides incorporating 7-(aminoalkynyl)-7-deaza-2'-deoxyguanosines: duplex stability and phosphodiester hydrolysis by exonucleases (2002), Bioconjug. Chem., 13, 1274-1285.
[Deoda 2003] Deoda, A.J.; Singhal, R.S. 5'-Phosphodiesterase (5'-PDE) from germinated barley for hydrolysis of RNA to produce flavour nucleotides (2003), Biores. Technol., 88, 245-250.
[Takebayashi 2004] Takebayashi, S.; Ikeda, M.; Takeuchi, M.; Shinkai, S. Metal ion induced allosteric transition in the catalytic activity of an artificial phosphodiesterase (2004), Chem. Commun. (Camb.), 2004, 420-421.
[Bollen 2000] Bollen, M.; Gijsbers, R.; Ceulemans, H.; Stalmans, W.; Stefan, C. Nucleotide pyrophosphatases/phosphodiesterases on the move (2000), Crit. Rev. Biochem. Mol. Biol., 35, 393-432.
[Garcia-Nieto 2001] Garcia-Nieto, R.M.; Jose, E.S.; Martin-Nieto, J.; Villalobo, A. Characterization of a new plasma membrane-associated ecto-5'-phosphodiesterase/nucleotide-pyrophosphatase from rat hepatocarcinoma AS-30D cells (2001), J. Physiol. Biochem., 57, 31-40.
[Bowman 2001] Bowman, K.J.; Pla, R.L.; Guichard, Y.; Farmer, P.B.; Jones, G.D. Evaluation of phosphodiesterase I-based protocols for the detection of multiply damaged sites in DNA: the detection of abasic, oxidative and alkylative tandem damage in DNA oligonucleotides (2001), Nucleic Acids Res., 29, E101.
[Kuznetsova 2005] Kuznetsova, E.; Proudfoot, M.; Sanders, S.A.; Reinking, J.; Savchenko, A.; Arrowsmith, C.H.; Edwards, A.M.; Yakunin, A.F. Enzyme genomics: Application of general enzymatic screens to discover new enzymes (2005), FEMS Microbiol. Rev., 29, 263-279.
[Chen 2004] Chen, S.; Yakunin, A.F.; Kuznetsova, E.; Busso, D.; Pufan, R.; Proudfoot, M.; Kim, R.; Kim, S.H. Structural and Functional Characterization of a Novel Phosphodiesterase from Methanococcus jannaschii (2004), J. Biol. Chem., 279, 31854-31862.
[Fuerstenau 2006] Fuerstenau, C.R.; Trentin, D.d.S.; Barreto-Chaves, M.L.; Sarkis, J.J. Ecto-nucleotide pyrophosphatase/phosphodiesterase as part of a multiple system for nucleotide hydrolysis by platelets from rats: kinetic characterization and biochemical properties (2006), Platelets, 17, 84-91.
[Akamatsu 2007] Akamatsu, K. A novel methodology for characterizing strand-break termini and damaged bases in plasmid DNA exposed to ionizing radiation (2007), Anal. Biochem., 362, 229-235.
[Henz 2007] Henz, S.L.; Fuerstenau, C.R.; Chiarelli, R.A.; Sarkis, J.J. Kinetic and biochemical characterization of an ecto-nucleotide pyrophosphatase/phosphodiesterase (EC 3.1.4.1) in cells cultured from submandibular salivary glands of rats (2007), Arch. Oral Biol., 52, 916-923.
[Spaeth 2007] Spaeth, B.; Settele, F.; Schilling, O.; DAngelo, I.; Vogel, A.; Feldmann, I.; Meyer-Klaucke, W.; Marchfelder, A. Metal requirements and phosphodiesterase activity of tRNase Z enzymes (2007), Biochemistry, 46, 14742-14750.
[Aoyagi 2006] Aoyagi, H.; Akimoto-Tomiyama, C.; Tanaka, H. Preparation of mixed alginate elicitors with high activity for the efficient production of 5-phosphodiesterase by Catharanthus roseus cells (2006), Biotechnol. Lett., 28, 1567-1571.
[Acosta Maldonado 2008] Acosta Maldonado, P.; de Carvalho Correa, M.; Vargas Becker, L.; Flores, C.; Beatriz Moretto, M.; Morsch, V.; Chitolina Schetinger, M.R. Ectonucleotide pyrophosphatase/phosphodiesterase (E-NPP) and adenosine Ddaminase (ADA) activities in patients with uterine cervix neoplasia (2008), Clin. Biochem., 46, 400-406.
[Jackson 2007] Jackson, E.K.; Ren, J.; Zacharia, L.C.; Mi, Z. Characterization of renal ecto-phosphodiesterase (2007), J. Pharmacol. Exp. Ther., 321, 810-815.
[Ruecker 2007] Ruecker, B.; Almeida, M.E.; Libermann, T.A.; Zerbini, L.F.; Wink, M.R.; Sarkis, J.J. Biochemical characterization of ecto-nucleotide pyrophosphatase/phosphodiesterase (E-NPP, E.C. 3.1.4.1) from rat heart left ventricle (2007), Mol. Cell. Biochem., 306, 247-254.
[Asensio 2007] Asensio, A.C.; Rodriguez-Ferrer, C.R.; Castaneyra-Perdomo, A.; Oaknin, S.; Rotllan, P. Biochemical analysis of ecto-nucleotide pyrophosphatase phosphodiesterase activity in brain membranes indicates involvement of NPP1 isoenzyme in extracellular hydrolysis of diadenosine polyphosphates in central nervous system (2007), Neurochem. Int., 50, 581-590.
[Keppetipola 2007] Keppetipola, N.; Shuman, S. Characterization of the 2,3 cyclic phosphodiesterase activities of Clostridium thermocellum polynucleotide kinase-phosphatase and bacteriophage lambda phosphatase (2007), Nucleic Acids Res., 35, 7721-7732.
[Dhule 2006] Dhule, S.S.; Shetty, P.R.; Iyer, J.L.; Singhal, R.S. Purification and characterization of 5-phosphodiesterase from germinated barley (2006), Process Biochem., 41, 1899-1902.
[Miller 2007] Miller, D.J.; Shuvalova, L.; Evdokimova, E.; Savchenko, A.; Yakunin, A.F.; Anderson, W.F. Structural and biochemical characterization of a novel Mn2+-dependent phosphodiesterase encoded by the yfcE gene (2007), Protein Sci., 16, 1338-1348.
[Singh 2006] Singh, S.K.; Singh, S.S.; Pandey, V.D.; Mishra, A.K. Factors modulating alkaline phosphatase activity in the diazotrophic rice-field cyanobacterium, Anabaena oryzae (2006), World J. Microbiol. Biotechnol., 22, 927-935.
[Lassila 2008] Lassila, J.K.; Herschlag, D. Promiscuous sulfatase activity and thio-effects in a phosphodiesterase of the alkaline phosphatase superfamily (2008), Biochemistry, 47, 12853-12859.
[Hatch 2009] Hatch, N.E.; Franceschi, R.T. Osteoblast differentiation stage-specific expression of the pyrophosphate-generating enzyme PC-1 (2009), Cells Tissues Organs, 189, 65-69.
[Keene 2008] Keene, K.L.; Mychaleckyj, J.C.; Smith, S.G.; Leak, T.S.; Perlegas, P.S.; Langefeld, C.D.; Freedman, B.I.; Rich, S.S.; Bowden, D.W.; Sale, M.M. Association of the distal region of the ectonucleotide pyrophosphatase/phosphodiesterase 1 gene with type 2 diabetes in an African-American population enriched for nephropathy (2008), Diabetes, 57, 1057-1062.
[Goldfine 2008] Goldfine, I.D.; Maddux, B.A.; Youngren, J.F.; Reaven, G.; Accili, D.; Trischitta, V.; Vigneri, R.; Frittitta, L. The role of membrane glycoprotein plasma cell antigen 1/ectonucleotide pyrophosphatase phosphodiesterase 1 in the pathogenesis of insulin resistance and related abnormalities (2008), Endocr. Rev., 29, 62-75.
[Deikus 2008] Deikus, G.; Condon, C.; Bechhofer, D.H. Role of Bacillus subtilis RNase J1 endonuclease and 5'-exonuclease activities in trp leader RNA turnover (2008), J. Biol. Chem., 283, 17158-17167.
[Santoro 2009] Santoro, N.; Cirillo, G.; Lepore, M.G.; Palma, A.; Amato, A.; Savarese, P.; Marzuillo, P.; Grandone, A.; Perrone, L.; Del Giudice, E.M. Effect of the rs997509 polymorphism on the association between ectonucleotide pyrophosphatase phosphodiesterase 1 and metabolic syndrome and impaired glucose tolerance in childhood obesity (2009), J. Clin. Endocrinol. Metab., 94, 300-305.
[Takahama 2008] Takahama, Y.; Uto, H.; Kanmura, S.; Oketani, M.; Ido, A.; Kusumoto, K.; Hasuike, S.; Nagata, K.; Hayashi, K.; Stuver, S.; Okayama, A.; Tsubouchi, H. Association of a genetic polymorphism in ectonucleotide pyrophosphatase/phosphodiesterase 1 with hepatitis C virus infection and hepatitis C virus core antigen levels in subjects in a hyperendemic area of Japan (2008), J. Gastroenterol., 43, 942-950.
[Jonas 2008] Jonas, S.; van Loo, B.; Hyvoenen, M.; Hollfelder, F. A new member of the alkaline phosphatase superfamily with a formylglycine nucleophile: structural and kinetic characterisation of a phosphonate monoester hydrolase/phosphodiesterase from Rhizobium leguminosarum (2008), J. Mol. Biol., 384, 120-136.
[Yang 2009] Yang, X.C.; Sullivan, K.D.; Marzluff, W.F.; Dominski, Z. Studies of the 5' exonuclease and endonuclease activities of CPSF-73 in histone pre-mRNA processing (2009), Mol. Cell. Biol., 29, 31-42.
[Patel 2009] Patel, S.D.; Habeski, W.M.; Cheng, A.C.; de la Cruz, E.; Loh, C.; Kablaoui, N.M. Quinazolin-4-piperidin-4-methyl sulfamide PC-1 inhibitors: alleviating hERG interactions through structure based design (2009), Bioorg. Med. Chem. Lett., 19, 3339-3343.
[Laddha 2009] Laddha, S.S.; Bhatnagar, S.P. A new therapeutic approach in Parkinsons disease: some novel quinazoline derivatives as dual selective phosphodiesterase 1 inhibitors and anti-inflammatory agents (2009), Bioorg. Med. Chem., 17, 6796-6802.
[Li 2010] Li, Y.; Liu, J.; Hudson, M.; Kim, S.; Hatch, N.E. FGF2 promotes Msx2 stimulated PC-1 expression via Frs2/MAPK signaling (2010), J. Cell. Biochem., 111, 1346-1358.
[Ortiz-Capisano 2009] Ortiz-Capisano, M.C.; Liao, T.D.; Ortiz, P.A.; Beierwaltes, W.H. Calcium-dependent phosphodiesterase 1C inhibits renin release from isolated juxtaglomerular cells (2009), Am. J. Physiol. Regul. Integr. Comp. Physiol., 297, R1469-R1476.
[Shimizu 2009] Shimizu, K.; Murata, T.; Watanabe, Y.; Sato, C.; Morita, H.; Tagawa, T. Characterization of phosphodiesterase 1 in human malignant melanoma cell lines (2009), Anticancer Res., 29, 1119-1122.
[Khan 2009] Khan, K.M.; Fatima, N.; Rasheed, M.; Jalil, S.; Ambreen, N.; Perveen, S.; Choudhary, M.I. 1,3,4-Oxadiazole-2(3H)-thione and its analogues: a new class of non-competitive nucleotide pyrophosphatases/phosphodiesterases 1 inhibitors (2009), Bioorg. Med. Chem., 17, 7816-7822.
[Cygnar 2009] Cygnar, K.D.; Zhao, H. Phosphodiesterase 1C is dispensable for rapid response termination of olfactory sensory neurons (2009), Nat. Neurosci., 12, 454-462.
[Cai 2011] Cai, Y.; Miller, C.L.; Nagel, D.J.; Jeon, K.I.; Lim, S.; Gao, P.; Knight, P.A.; Yan, C. Cyclic nucleotide phosphodiesterase 1 regulates lysosome-dependent type I collagen protein degradation in vascular smooth muscle cells (2011), Arterioscler. Thromb. Vasc. Biol., 31, 616-623.
[Interthal 2011] Interthal, H.; Champoux, J.J. Effects of DNA and protein size on substrate cleavage by human tyrosyl-DNA phosphodiesterase 1 (2011), Biochem. J., 436, 559-566.
[Perego 2011] Perego, P.; Cossa, G.; Tinelli, S.; Corna, E.; Carenini, N.; Gatti, L.; De Cesare, M.; Ciusani, E.; Zunino, F.; Luison, E.; Canevari, S.; Zaffaroni, N.; Beretta, G.L. Role of tyrosyl-DNA phosphodiesterase 1 and inter-players in regulation of tumor cell sensitivity to topoisomerase I inhibition (2011), Biochem. Pharmacol., 83, 27-36.
[Aerts 2011] Aerts, I.; Grobben, B.; Van Ostade, X.; Slegers, H. Cyclic AMP-dependent down regulation of ecto-nucleotide pyrophosphatase/phosphodiesterase 1 (NPP1) in rat C6 glioma (2011), Eur. J. Pharmacol., 654, 1-9.
[Lebedeva 2011] Lebedeva, N.A.; Rechkunova, N.I.; Lavrik, O.I. AP-site cleavage activity of tyrosyl-DNA phosphodiesterase 1 (2011), FEBS Lett., 585, 683-686.
[Giachini 2011] Giachini, F.R.; Lima, V.V.; Carneiro, F.S.; Tostes, R.C.; Webb, R.C. Decreased cGMP level contributes to increased contraction in arteries from hypertensive rats: role of phosphodiesterase 1 (2011), Hypertension, 57, 655-663.
[Banerjee 2010] Banerjee, B.; Roy, A.; Sen, N.; Majumder, H.K. A tyrosyl DNA phosphodiesterase 1 from kinetoplastid parasite Leishmania donovani (LdTdp1) capable of removing topo I-DNA covalent complexes (2010), Mol. Microbiol., 78, 119-137.
[Fehr 2010] Fehr, M.; Baechler, S.; Kropat, C.; Mielke, C.; Boege, F.; Pahlke, G.; Marko, D. Repair of DNA damage induced by the mycotoxin alternariol involves tyrosyl-DNA phosphodiesterase 1 (2010), Mycotoxin Res., 26, 247-256.
[Kaneko 2011] Kaneko, K.; Yamada, C.; Yanagida, A.; Koshu, T.; Umezawa, Y.; Itoh, K.; Hori, H.; Mitsui, T. Differential localizations and functions of rice nucleotide pyrophosphatase/phosphodiesterase isozymes 1 and 3 (2011), Plant Biotechnol., 28, 69-76.
[Lee 2010] Lee, S.Y.; Kim, H.; Hwang, H.J.; Jeong, Y.M.; Na, S.H.; Woo, J.C.; Kim, S.G. Identification of tyrosyl-DNA phosphodiesterase as a novel DNA damage repair enzyme in Arabidopsis (2010), Plant Physiol., 154, 1460-1469.
[Conda-Sheridan 2013] Conda-Sheridan, M.; Reddy, P.V.; Morrell, A.; Cobb, B.T.; Marchand, C.; Agama, K.; Chergui, A.; Renaud, A.; Stephen, A.G.; Bindu, L.K.; Pommier, Y.; Cushman, M. Synthesis and biological evaluation of indenoisoquinolines that inhibit both tyrosyl-DNA phosphodiesterase I (Tdp1) and topoisomerase I (Top1) (2013), J. Med. Chem., 56, 182-200.
[Lebedeva 2012] Lebedeva, N.A.; Rechkunova, N.I.; El-Khamisy, S.F.; Lavrik, O.I. Tyrosyl-DNA phosphodiesterase 1 initiates repair of apurinic/apyrimidinic sites (2012), Biochimie, 94, 1749-1753.
[Lebedeva 2013] Lebedeva, N.A.; Rechkunova, N.I.; Ishchenko, A.A.; Saparbaev, M.; Lavrik, O.I. The mechanism of human tyrosyl-DNA phosphodiesterase 1 in the cleavage of AP site and its synthetic analogs (2013), DNA Repair, 12, 1037-1042.
[Comeaux 2014] Comeaux, E.Q.; van Waardenburg, R.C. Tyrosyl-DNA phosphodiesterase I resolves both naturally and chemically induced DNA adducts and its potential as a therapeutic target (2014), Drug Metab. Rev., 46, 494-507.
[Murai 2012] Murai, J.; Huang, S.Y.; Das, B.B.; Dexheimer, T.S.; Takeda, S.; Pommier, Y. Tyrosyl-DNA phosphodiesterase 1 (TDP1) repairs DNA damage induced by topoisomerases I and II and base alkylation in vertebrate cells (2012), J. Biol. Chem., 287, 12848-12857.
[Traini 2014] Traini, M.; Quinn, C.M.; Sandoval, C.; Johansson, E.; Schroder, K.; Kockx, M.; Meikle, P.J.; Jessup, W.; Kritharides, L. Sphingomyelin phosphodiesterase-like 3A (SMPDL3A) is a novel nucleotide phosphodiesterase regulated by cholesterol in human macrophages (2014), J. Biol. Chem., 289, 32895-32913.
[Nguyen 2012] Nguyen, T.X.; Morrell, A.; Conda-Sheridan, M.; Marchand, C.; Agama, K.; Bermingham, A.; Bermingam, A.; Stephen, A.G.; Chergui, A.; Naumova, A.; Fisher, R.; OKeefe, B.R.; Pommier, Y.; Cushman, M. Synthesis and biological evaluation of the first dual tyrosyl-DNA phosphodiesterase I (Tdp1)-topoisomerase I (Top1) inhibitors (2012), J. Med. Chem., 55, 4457-4478.
[Lv 2014] Lv, P.C.; Agama, K.; Marchand, C.; Pommier, Y.; Cushman, M. Design, synthesis, and biological evaluation of O-2-modified indenoisoquinolines as dual topoisomerase I-tyrosyl-DNA phosphodiesterase I inhibitors (2014), J. Med. Chem., 57, 4324-4336.
[Nadel 2014] Nadel, Y.; Lecka, J.; Gilad, Y.; Ben-David, G.; Foerster, D.; Reiser, G.; Kenigsberg, S.; Camden, J.; Weisman, G.A.; Senderowitz, H.; Sevigny, J.; Fischer, B. Highly potent and selective ectonucleotide pyrophosphatase/phosphodiesterase I inhibitors based on an adenosine 5-(alpha or gamma)-thio-(alpha,beta- or beta,gamma)-methylenetriphosphate scaffold (2014), J. Med. Chem., 57, 4677-4691.
[Guo 2014] Guo, D.; Dexheimer, T.S.; Pommier, Y.; Nash, H.A. Neuroprotection and repair of 3-blocking DNA ends by glaikit (gkt) encoding Drosophila tyrosyl-DNA phosphodiesterase 1 (TDP1) (2014), Proc. Natl. Acad. Sci. USA, 111, 15816-15820.
[Zakharenko 2015] Zakharenko, A.; Khomenko, T.; Zhukova, S.; Koval, O.; Zakharova, O.; Anarbaev, R.; Lebedeva, N.; Korchagina, D.; Komarova, N.; Vasiliev, V.; Reynisson, J.; Volcho, K.; Salakhutdinov, N.; Lavrik, O. Synthesis and biological evaluation of novel tyrosyl-DNA phosphodiesterase 1 inhibitors with a benzopentathiepine moiety (2015), Bioorg. Med. Chem., 23, 2044-2052 .
[Khomenko 2016] Khomenko, T.; Zakharenko, A.; Odarchenko, T.; Arabshahi, H.J.; Sannikova, V.; Zakharova, O.; Korchagina, D.; Reynisson, J.; Volcho, K.; Salakhutdinov, N.; Lavrik, O. New inhibitors of tyrosyl-DNA phosphodiesterase I (Tdp 1) combining 7-hydroxycoumarin and monoterpenoid moieties (2016), Bioorg. Med. Chem., 24, 5573-5581 .
[Bautista Nino 2015] Bautista Nino, P.K.; Durik, M.; Danser, A.H.; de Vries, R.; Musterd-Bhaggoe, U.M.; Meima, M.E.; Kavousi, M.; Ghanbari, M.; Hoeijmakers, J.H.; O'Donnell, C.J.; Franceschini, N.; Janssen, G.M.; De Mey, J.G.; Liu, Y.; Shanahan, C.M.; Franco, O.H.; Dehghan, A.; Roks, A.J. Phosphodiesterase 1 regulation is a key mechanism in vascular aging (2015), Clin. Sci., 129, 1061-1075 .
[Comeaux 2015] Comeaux, E.Q.; Cuya, S.M.; Kojima, K.; Jafari, N.; Wanzeck, K.C.; Mobley, J.A.; Bjornsti, M.A.; van Waardenburg, R.C. Tyrosyl-DNA phosphodiesterase I catalytic mutants reveal an alternative nucleophile that can catalyze substrate cleavage (2015), J. Biol. Chem., 290, 6203-6214 .
[Li-Zhulanov 2018] Li-Zhulanov, N.S.; Zakharenko, A.L.; Chepanova, A.A.; Patel, J.; Zafar, A.; Volcho, K.P.; Salakhutdinov, N.F.; Reynisson, J.; Leung, I.K.H.; Lavrik, O.I. A novel class of tyrosyl-DNA phosphodiesterase 1 inhibitors that contains the octahydro-2H-chromen-4-ol scaffold (2018), Molecules, 23, E2468 .
[Borda 2015] Borda, M.A.; Palmitelli, M.; Veron, G.; Gonzalez-Cid, M.; de Campos Nebel, M. Tyrosyl-DNA-phosphodiesterase I (TDP1) participates in the removal and repair of stabilized-Top2alpha cleavage complexes in human cells (2015), Mutat. Res., 781, 37-48 .
[Cuya 2016] Cuya, S.M.; Comeaux, E.Q.; Wanzeck, K.; Yoon, K.J.; van Waardenburg, R.C. Dysregulated human tyrosyl-DNA phosphodiesterase I acts as cellular toxin (2016), Oncotarget, 7, 86660-86674 .
[Rechkunova 2015] Rechkunova, N.; Lebedeva, N.; Lavrik, O. Tyrosyl-DNA phosphodiesterase 1 is a new player in repair of apurinic/apyrimidinic sites (2015), Russ. J. Bioorg. Chem., 41, 474-480 .
[Nale 2016] Nale, S.; Jadhav, V. Synthesis of tyrosyl-DNA phosphodiesterase I inhibitors (2016), Tetrahedron Lett., 57, 2652-2654 .